Streptomycin biosynthesis in Zea mays
Subsystem of Published model iRS1563, a genome-scale metabolic model of Zea mays. It holds 3 reactions and 3 genes.
The model file names no subsystems; reactions are grouped by the subsystem or pathway that their identifiers have in BiGG, VMH, KEGG or MetaCyc, so a group may be only a fragment of its pathway.

reaction | equation | compartment | EC | gene rule | PMID
R01187_c: 1D-myo-Inositol 3-phosphate phosphohydrolase | H2O + 1D-myo-Inositol 3-phosphate => Orthophosphate + myo-Inositol | cytoplasm | - | LOC100274311 | -
R06513_c: dTDPglucose 4,6-hydro-lyase | dTDP-glucose <=> H2O + 4,6-Dideoxy-4-oxo-dTDP-D-glucose | cytoplasm | - | LOC100382372 | -
R07324_c: 1D-myo-inositol-3-phosphate lyase (isomerizing) | 1D-myo-Inositol 3-phosphate => D-Glucose 6-phosphate | cytoplasm | - | LOC100191764 | -